# Tryptophan Metabolism (SMP0000063, PW000163)

Organism: Homo sapiens
Category: Metabolite Pathway / Metabolic

## Description
This pathway depicts the metabolic reactions and pathways associated with tryptophan metabolism in animals. Tryptophan is an essential amino acid. This means that it cannot be synthesized by humans and other mammals and therefore must be part of the diet. Unlike animals, plants and microbes can synthesize tryptophan from shikimic acid or anthranilate. As one of the 20 proteogenic amino acids, tryptophan plays an important role in protein biosynthesis through the action of tryptophanyl-tRNA synthetase. As shown in this pathway, tryptophan can be linked to the tryptophanyl-tRNA via either the mitochondrial or cytoplasmic tryptophan tRNA ligases. Also shown in this pathway map is the conversion of tryptophan to serotonin (a neurotransmitter). In this process, tryptophan is acted upon by the enzyme tryptophan hydroxylase, which produces 5-hydroxytryptophan (5HTP). 5HTP is then converted into serotonin (5-HT) via aromatic amino acid decarboxylase. Serotonin, in turn, can be converted into N-acetyl serotonin (via serotonin-N-acetyltransferase) and then melatonin (a neurohormone), via 5-hydroxyindole-O-methyltransferase. The melatonin can be converted into 6-hydroxymelatonin via the action of cytochrome P450s in the endoplasmic reticulum. Serotonin has other fates as well. As depicted in this pathway it can be converted into N-methylserotonin via Indolethylamine-N-methyltransferase (INMT) or it can be converted into formyl-5-hydroxykynurenamine via indoleamine 2,3-dioxygenase. Serotonin may also be converted into 5-methoxyindoleacetate via a series of intermediates including 5-hydroxyindoleacetaldehyde and 5-hydroxyindoleacetic acid. Tryptophan can be converted or broken down into many other compounds as well. It can be converted into tryptamine via the action of aromatic amino acid decarboxylase. The resulting tryptamine can then be converted into indoleacetaldehyde via kynurenine 3-monooxygenase and then into indoleacetic acid via the action of aldehyde dehydrogenase. Tryptophan also leads to the production of a very important compound known as kynurenine. Kynurenine is synthesized via the action of tryptophan 2,3-dioxygnase, which produces N-formylkynurenine. This compound is converted into kynurenine via the enzyme known as kynurenine formamidase (AFMID). Kynurenine has at least 3 fates. First, kynurenine can undergo deamination in a standard transamination reaction yielding kynurenic acid. Secondly, kynurenine can undergo a series of catabolic reactions (involving kynureninase and kynurenine 3-monooxygenase) producing 3-hydroxyanthranilate plus alanine. In this reaction, kynureninase catabolizes the conversion of kynurenine into anthranilic acid while kynurenine—oxoglutarate transaminase (also known as kynurenine aminotransferase or glutamine transaminase K, GTK) catabolizes its conversion into kynurenic acid. The action of kynurenine 3-hydroxylase on kynurenic acid leads to 3-hydroxykynurenine. The oxidation of 3-hydroxyanthranilate converts it into 2-amino-3-carboxymuconic 6-semialdehyde, which has two fates. It can either degrade to form acetoacetate or it can cyclize to form quinolate. Most of the body’s 3-hydroxyanthranilate leads to the production of acetoacetate (a ketone body), which is why tryptophan is also known as a ketogenic amino acid. An important side reaction in the liver involves a non-enzymatic cyclization into quinolate followed by transamination and several rearrangements to yield limited amounts of nicotinic acid, which leads to the production of a small amount of NAD+ and NADP+.

## Reactions
1. Transport: L-Tryptophan [Extracellular Space] => L-Tryptophan [Cytosol]
2. Oxygen + L-Tryptophan => N'-Formylkynurenine; enzyme: Indoleamine 2,3-dioxygenase 1 (IDO1); EC 1.13.11.52; in Cytosol
3. N'-Formylkynurenine + Water => Formic acid + L-Kynurenine; enzyme: Kynurenine formamidase (AFMID); EC 3.5.1.9; in Cytosol
4. Oxygen + L-Kynurenine + NADPH => L-3-Hydroxykynurenine + NADP + Water; enzyme: Kynurenine 3-monooxygenase (KMO); EC 1.14.13.9; in Cytosol
5. L-3-Hydroxykynurenine + Oxoglutaric acid => 4-(2-Amino-3-hydroxyphenyl)-2,4-dioxobutanoic acid + L-Glutamic acid; enzyme: Kynurenine/alpha-aminoadipate aminotransferase, mitochondrial (AADAT); in Cytosol
6. 4-(2-Amino-3-hydroxyphenyl)-2,4-dioxobutanoic acid => Xanthurenic acid; in Cytosol
7. L-3-Hydroxykynurenine + Water => L-Alanine + 3-Hydroxyanthranilic acid; enzyme: Kynureninase (KYNU); EC 3.7.1.3; in Cytosol
8. Oxygen + 2 3-Hydroxyanthranilic acid => Cinnavalininate + 2 Water; enzyme: Catalase (CAT); EC 1.11.1.6; in Cytosol
9. Oxygen + 3-Hydroxyanthranilic acid => 2-Amino-3-carboxymuconic acid semialdehyde; enzyme: 3,4-Dihydroxyphenylacetaldehyde (HAAO); EC 1.13.11.6; in Cytosol
10. 2-Amino-3-carboxymuconic acid semialdehyde => Quinolinic acid; in Cytosol
11. 2-Amino-3-carboxymuconic acid semialdehyde => 2-Aminomuconic acid semialdehyde + Carbon dioxide; enzyme: 2-amino-3-carboxymuconate-6-semialdehyde decarboxylase (ACMSD); EC 4.1.1.45; in Cytosol
12. L-Kynurenine + Water => 2-Aminobenzoic acid + L-Alanine; enzyme: Kynureninase (KYNU); EC 3.7.1.3; in Cytosol
13. Oxoglutaric acid + L-Kynurenine => 4-(2-Aminophenyl)-2,4-dioxobutanoic acid + L-Glutamic acid; enzyme: Kynurenine/alpha-aminoadipate aminotransferase, mitochondrial (AADAT); in Cytosol
14. 4-(2-Aminophenyl)-2,4-dioxobutanoic acid => Kynurenic acid; in Cytosol
15. N'-Formylkynurenine + Water => Formylanthranilic acid + L-Alanine; enzyme: Kynureninase (KYNU); EC 3.7.1.3; in Cytosol
16. Formylanthranilic acid + Water => Formic acid + 2-Aminobenzoic acid; enzyme: Kynurenine formamidase (AFMID); EC 3.5.1.9; in Cytosol
17. Oxygen + L-Tryptophan => N'-Formylkynurenine; enzyme: Tryptophan 2,3-dioxygenase (TDO2); EC 1.13.11.11; in Cytosol
18. Oxygen + L-Tryptophan + Tetrahydrobiopterin => 4a-Hydroxytetrahydrobiopterin + 5-Hydroxy-L-tryptophan; enzyme: Tryptophan 5-hydroxylase 1 (TPH1); EC 1.14.16.4; in Cytosol
19. Oxygen + 5-Hydroxy-L-tryptophan => 5-Hydroxy-N-formylkynurenine; enzyme: Indoleamine 2,3-dioxygenase 1 (IDO1); EC 1.13.11.52; in Cytosol
20. 5-Hydroxy-N-formylkynurenine + Water => Formic acid + 5-Hydroxykynurenine; enzyme: Kynurenine formamidase (AFMID); EC 3.5.1.9; in Cytosol
21. 5-Hydroxykynurenine => 5-Hydroxykynurenamine + Carbon dioxide; enzyme: Aromatic-L-amino-acid decarboxylase (DDC); EC 4.1.1.28; in Cytosol
22. Oxygen + 5-Hydroxykynurenamine + NADPH => 4,6-Dihydroxyquinoline + NADP + Water; enzyme: Kynurenine 3-monooxygenase (KMO); EC 1.14.13.9; in Cytosol
23. 5-Hydroxy-L-tryptophan => Carbon dioxide + Serotonin; in Cytosol
24. Serotonin + Acetyl-CoA => Coenzyme A + N-Acetylserotonin; enzyme: Serotonin N-acetyltransferase (AANAT); EC 2.3.1.87; in Cytosol
25. N-Acetylserotonin + S-Adenosylmethionine => S-Adenosylhomocysteine + Melatonin; enzyme: Acetylserotonin O-methyltransferase (ASMT); EC 2.1.1.4; in Cytosol
26. Oxygen + Melatonin => Acetyl-N-formyl-5-methoxykynurenamine; enzyme: Indoleamine 2,3-dioxygenase 1 (IDO1); EC 1.13.11.52; in Cytosol
27. Oxygen + Reduced flavoprotein + Melatonin => 6-Hydroxymelatonin + Oxidized flavoprotein + Water; enzyme: Cytochrome P450 1A1 (CYP1A1); EC 1.14.14.1; in Cytosol
28. Oxygen + Serotonin + NADPH => 5-Hydroxyindoleacetaldehyde + NADP + Water; enzyme: Kynurenine 3-monooxygenase (KMO); EC 1.14.13.9; in Cytosol
29. NAD + 5-Hydroxyindoleacetaldehyde + Water => 5-Hydroxyindoleacetic acid + NADH; enzyme: Aldehyde dehydrogenase, mitochondrial (ALDH2); EC 1.2.1.3; in Cytosol
30. 5-Hydroxyindoleacetic acid + S-Adenosylmethionine => 5-Methoxyindoleacetate + S-Adenosylhomocysteine; enzyme: Acetylserotonin O-methyltransferase (ASMT); EC 2.1.1.4; in Cytosol
31. Oxygen + 5-Hydroxyindoleacetaldehyde + Water => 5-Hydroxyindoleacetic acid + Hydrogen peroxide; in Cytosol
32. Serotonin + S-Adenosylmethionine => S-Adenosylhomocysteine + N-Methylserotonin; enzyme: Indolethylamine N-methyltransferase (INMT); in Cytosol
33. Oxygen + Serotonin => Formyl-5-hydroxykynurenamine; enzyme: Indoleamine 2,3-dioxygenase 1 (IDO1); EC 1.13.11.52; in Cytosol
34. L-Tryptophan => Tryptamine + Carbon dioxide; enzyme: Aromatic-L-amino-acid decarboxylase (DDC); EC 4.1.1.28; in Cytosol
35. Tryptamine + S-Adenosylmethionine => S-Adenosylhomocysteine + N-Methyltryptamine; enzyme: Indolethylamine N-methyltransferase (INMT); in Cytosol
36. Oxygen + Tryptamine + NADPH => Indoleacetaldehyde + NADP + Water; enzyme: Kynurenine 3-monooxygenase (KMO); EC 1.14.13.9; in Cytosol
37. NAD + Indoleacetaldehyde + Water => Indoleacetic acid + NADH; enzyme: Aldehyde dehydrogenase, mitochondrial (ALDH2); EC 1.2.1.3; in Cytosol
38. tRNA(Trp) + Adenosine triphosphate + L-Tryptophan => Adenosine monophosphate + L-Tryptophyl-tRNA(Trp) + Pyrophosphate; enzyme: Tryptophan--tRNA ligase, mitochondrial (WARS2), Tryptophan--tRNA ligase, cytoplasmic (WARS1); in Cytoplasm

## Linked pathways
Nicotinate and Nicotinamide Metabolism (SMP0000048) via Quinolinic acid

## Proteins
Tryptophan--tRNA ligase, mitochondrial (WARS2, Q9UGM6); Kynurenine/alpha-aminoadipate aminotransferase, mitochondrial (AADAT, Q8N5Z0); Tryptophan--tRNA ligase, cytoplasmic (WARS1, P23381); Kynureninase (KYNU, Q16719); Kynurenine formamidase (AFMID, Q63HM1); Cytochrome P450 1A1 (CYP1A1, P04798); Catalase (CAT, P04040); 3-hydroxyanthranilate 3,4-dioxygenase (HAAO, P46952); Acetylserotonin O-methyltransferase (ASMT, P46597); Aromatic-L-amino-acid decarboxylase (DDC, P20711); Aldehyde dehydrogenase, mitochondrial (ALDH2, P05091); Serotonin N-acetyltransferase (AANAT, Q16613); 2-amino-3-carboxymuconate-6-semialdehyde decarboxylase (ACMSD, Q8TDX5); Indoleamine 2,3-dioxygenase 1 (IDO1, P14902); Tryptophan 5-hydroxylase 1 (TPH1, P17752); Reduced flavoprotein; Oxidized flavoprotein; Indolethylamine N-methyltransferase (INMT, O95050); Tryptophan 2,3-dioxygenase (TDO2, P48775); Kynurenine 3-monooxygenase (KMO, O15229)

## Metabolites
2-Amino-3-carboxymuconic acid semialdehyde; 2-Aminobenzoic acid; 2-Aminomuconic acid semialdehyde; 3-Hydroxyanthranilic acid; 4,6-Dihydroxyquinoline; 4-(2-Amino-3-hydroxyphenyl)-2,4-dioxobutanoic acid; 4-(2-Aminophenyl)-2,4-dioxobutanoic acid; 4a-Hydroxytetrahydrobiopterin; 5-Hydroxy-L-tryptophan; 5-Hydroxy-N-formylkynurenine; 5-Hydroxyindoleacetaldehyde; 5-Hydroxyindoleacetic acid; 5-Hydroxykynurenamine; 5-Hydroxykynurenine; 5-Methoxyindoleacetate; 6-Hydroxymelatonin; Acetyl-CoA; Acetyl-N-formyl-5-methoxykynurenamine; Adenosine monophosphate; Adenosine triphosphate; Carbon dioxide; Cinnavalininate; Coenzyme A; Formic acid; Formyl-5-hydroxykynurenamine; Formylanthranilic acid; Hydrogen peroxide; Indoleacetaldehyde; Indoleacetic acid; Kynurenic acid; L-3-Hydroxykynurenine; L-Alanine; L-Glutamic acid; L-Kynurenine; L-Tryptophan; Melatonin; N'-Formylkynurenine; N-Acetylserotonin; N-Methylserotonin; N-Methyltryptamine; NAD; NADH; NADP; NADPH; Oxoglutaric acid; Oxygen; Pyrophosphate; Quinolinic acid; S-Adenosylhomocysteine; S-Adenosylmethionine; Serotonin; Tetrahydrobiopterin; Tryptamine; Water; Xanthurenic acid

## References
PMID 26381576, PMID 6371429, PMID 16992682, PMID 24129579, PMID 28625179, PMID 28118532, PMID 28737706, PMID 147076, PMID 28650581, PMID 28905505, PMID 28236339